Compound: Methylphenidate
KEGG compound C07196

Properties
  Formula: C14H19NO2
  Exact mass: 233.1416
  Mol weight: 233.31

Comment
  Same as: D04999

Cross-references
  CAS: 113-45-1
  PubChem: 9405
  ChEBI: 6887
  NIKKAJI: J5.133K
